One subsystem of OptFlux repository model iCM925, a genome-scale metabolic model of an organism that the file does not name: 14 reactions and 10 genes.

1. CDS_CB
   ctp + h + pa_CB -> cdpdag_CB + ppi  (cytoplasm)
   Genes: Cbei_1193

2. CLPNS2_CB
   cdpdag_CB + pg_CB -> clpn_CB + cmp + h  (cytoplasm)
   Genes: Cbei_4589

3. CLPNS_CB
   2 pg_CB <-> clpn_CB + glyc  (cytoplasm)
   Genes: Cbei_4589

4. PGSA_CB
   cdpdag_CB + glyc3p <-> cmp + h + pgp_CB  (cytoplasm)
   Genes: Cbei_1215 or Cbei_3473

5. PGPP_CB
   h2o + pgp_CB -> pg_CB + pi  (cytoplasm)

6. Glycerophosphodiester phosphodiesterase (Glycerophosphocholine), EC 3.1.4.2, 3.1.4.46
   g3pc + h2o -> chol + glyc3p + h  (cytoplasm)
   Genes: Cbei_4720

7. Glycerol-3-phosphate cytidylyltransferase, EC 2.7.7.39
   ctp + glyc3p + h -> cdpglyc + ppi  (cytoplasm)
   Genes: Cbei_4338

8. G3PD3
   fad + glyc3p -> dhap + fadh2  (cytoplasm)
   Genes: Cbei_4508

9. Glycerol-3-phosphate dehydrogenase (NAD), EC 1.1.1.8, 1.1.1.94
   dhap + h + nadh -> glyc3p + nad  (cytoplasm)
   Genes: Cbei_1135 or Cbei_2503

10. Glycerol-3-phosphate dehydrogenase (ubiquinone-8)
   glyc3p + q8 -> dhap + q8h2  (cytoplasm)
   Genes: Cbei_4508

11. Glycerol-3-phosphate dehydrogenase (NADP), EC 1.1.1.94
   dhap + h + nadph -> glyc3p + nadp  (cytoplasm)
   Genes: Cbei_1135 or Cbei_2503

12. Glycerophosphodiester phosphodiesterase (Glycerophosphoethanolamine), EC 3.1.4.2, 3.1.4.46
   g3pe + h2o -> etha + glyc3p + h  (cytoplasm)
   Genes: Cbei_4720

13. 2-oxoisovalerate dehydrogenase (acylating; 3-methyl-2-oxopentanoate), EC 1.2.1, 1.2.1.25
   3mop + coa + nad -> 2mbcoa + co2 + nadh  (cytoplasm)
   Genes: Cbei_0546

14. PETOHM_CB
   amet + pe_CB -> ahcys + h + pme_CB  (cytoplasm)

Subsystem: Glycerophospholipid metabolism